MNXR130485: non-specific protein-tyrosine kinase

Reaction: IFNRJ2_activated (MNXM162758) + STAT1_activated (MNXM162998) = ((IFNRJ2_activated)(STAT1)) (MNXM163923)
Not balanced or not checked.
Compounds:
- IFNRJ2_activated (MNXM162758; sabiorkM:26542)
- STAT1_activated (MNXM162998; sabiorkM:26519)
- ((IFNRJ2_activated)(STAT1)) (MNXM163923; sabiorkM:26518)
EC numbers: 2.7.10.2 (non-specific protein-tyrosine kinase)

The same reaction in each source database:
- SABIO-RK 11407: ((IFNRJ2_activated)(STAT1)) = STAT1_activated + IFNRJ2_activated
